MNXR183728: 2-polyprenylphenol 6-hydroxylase

Reaction: a 3-(all-trans-polyprenyl)benzene-1,2-diol (MNXM14634) + NADP(+) (MNXM5) + H2O (WATER) = O2 (MNXM735438) + a 2-(all-trans-polyprenyl)phenol (MNXM738038) + NADPH (MNXM738702)
Not balanced or not checked.
Compounds:
- a 3-(all-trans-polyprenyl)benzene-1,2-diol (MNXM14634; metacycM:3-Polyrenyl-benzene-1-2-diols), C11H13O2*, charge 0, SMILES [*]C/C(C)=C/CC1=CC=CC(O)=C1O
- NADP(+) (MNXM5; chebi:58349), C21H25N7O17P3, charge -3, SMILES NC(=O)C1=CC=C[N+]([C@@H]2O[C@H](COP(=O)([O-])OP(=O)([O-])OC[C@H]3O[C@@H](N4C=NC5=C4N=CN=C5N)[C@H](OP(=O)([O-])[O-])[C@@H]3O)[C@@H](O)[C@H]2O)=C1
- H2O (WATER; mnx:WATER), H2O, charge 0, SMILES [H]O[H]
- O2 (MNXM735438; chebi:15379), O2, charge 0, SMILES O=O
- a 2-(all-trans-polyprenyl)phenol (MNXM738038; metacycM:2-Polyprenyl-Phenol), C11H13O*, charge 0, SMILES [*]C/C(C)=C/CC1=CC=CC=C1O
- NADPH (MNXM738702; chebi:57783), C21H26N7O17P3, charge -4, SMILES NC(=O)C1=CN([C@@H]2O[C@H](COP(=O)([O-])OP(=O)([O-])OC[C@H]3O[C@@H](N4C=NC5=C4N=CN=C5N)[C@H](OP(=O)([O-])[O-])[C@@H]3O)[C@@H](O)[C@H]2O)C=CC1
EC numbers: 1.14.13.240 (2-polyprenylphenol 6-hydroxylase)

The same reaction in each source database:
- MetaCyc RXN-18459: a 2-(all-trans-polyprenyl)phenol + dioxygen + NADPH + H+ => a 3-(all-trans-polyprenyl)benzene-1,2-diol + H2O + NADP+
- ModelSEED rxn40891: NADPH + O2 + H+ + 2-Polyprenyl-Phenol = H2O + NADP + 3-Polyrenyl-benzene-1-2-diols
